Organism: Homo sapiens
Source: HGNC, mainclass

Members (4):
1. AP4B1, AP4E1, AP4M1, AP4S1

Category: Adaptor related protein complex 4